A biochemical reaction

Equation
all-trans-10'-Apo-beta-carotenal + Oxygen <=> 13-Apo-beta-carotenone + (2E,4E,6E)-4-Methylocta-2,4,6-trienedial

Compounds
- Oxygen (C00007, O2)
- all-trans-10'-Apo-beta-carotenal (C20695, C27H36O)
- 13-Apo-beta-carotenone (C20696, C18H26O)
- (2E,4E,6E)-4-Methylocta-2,4,6-trienedial (C20697, C9H10O2)

Substrate-product pairs
- all-trans-10'-Apo-beta-carotenal / (2E,4E,6E)-4-Methylocta-2,4,6-trienedial (RC01329)
- all-trans-10'-Apo-beta-carotenal / 13-Apo-beta-carotenone (RC01330)

The reaction described above: all-trans-10'-apo-beta-carotenal:O2 oxidoreductase (13,14-cleaving)
KEGG reaction R10560

Enzymes
- all-trans-10'-apo-beta-carotenal 13,14-cleaving dioxygenase (EC 1.13.11.70)

Cross-references
- RHEA: 26404
